Complex: Adrb2-Kcnma1 complex
Organism: Rattus norvegicus
Source: CORUM 5.0

Subunits:
1. Adrb2
2. Kcnma1